RHEA:52240: manganese oxidase

Enzyme classification: EC 1.16.3.3, manganese oxidase
Equation: 2 Mn(2+) + O2 + 2 H2O = 2 MnO2 + 4 H(+)
Left side:
- 2 x Mn(2+) [manganese(2+)]: CHEBI:29035; formula Mn, charge 2; SMILES [Mn+2]
- 2 x H2O [water]: CHEBI:15377; formula H2O, charge 0; SMILES O
- O2 [dioxygen]: CHEBI:15379; formula O2, charge 0; SMILES O=O
Right side:
- 2 x MnO2 [manganese dioxide]: CHEBI:136511; formula MnO2, charge 0; SMILES O=[Mn]=O
- 4 x H(+) [hydron]: CHEBI:15378; formula H, charge 1; SMILES [H+]
Reaction SMILES (left to right): [Mn+2].[Mn+2].O=O.[H]O[H].[H]O[H]>>O=[Mn]=O.O=[Mn]=O.[H+].[H+].[H+].[H+]
Status: approved, chemically balanced.
Cross-references: MetaCyc RXN-18154; KEGG R11880
Comment: Multi-step reaction: RHEA:52244 and RHEA:52248

Literature: PMID:23124227, PMID:23577125, PMID:12420165, PMID:17359266
